Dnah11 (MGI:MGI:1100864)
GO-CAM causal activity model. Organism: Mus musculus.

Annotated activities:
- Dnah11 acts causally upstream of or within flagellated sperm motility (occurs in sperm) [PMID 22102620]
- Dnah11 acts causally upstream of or within determination of left/right symmetry (occurs in stomach) [MGI:MGI:48750]
- Dnah11 acts causally upstream of or within determination of left/right asymmetry in nervous system [PMID 18414654]
- Dnah11 acts causally upstream of or within determination of left/right symmetry (occurs in heart) [MGI:MGI:48750]
- Dnah11 acts causally upstream of or within learning or memory [PMID 21103351]
- Dnah11 acts causally upstream of or within determination of left/right symmetry (occurs in metanephros) [MGI:MGI:48750]
- Dnah11 acts causally upstream of or within determination of left/right symmetry (occurs in liver) [MGI:MGI:48750]
- Dnah11 acts causally upstream of or within heart development [PMID 25807483]
- Dnah11 acts causally upstream of or within determination of left/right symmetry [PMID 9353118]
- Dnah11 acts causally upstream of or within cilium movement (occurs in node) [PMID 10556073]
- Dnah11 acts causally upstream of or within determination of left/right symmetry (occurs in lung) [MGI:MGI:48750]
- Dnah11 acts causally upstream of or within epithelial cilium movement involved in extracellular fluid movement (occurs in trachea) [PMID 22102620]
- Dnah11 acts causally upstream of or within determination of left/right symmetry (occurs in inferior vena cava) [MGI:MGI:48750]
- Dnah11 acts causally upstream of or within determination of left/right symmetry (occurs in azygos vein) [MGI:MGI:48750]
- Dnah11 acts causally upstream of or within determination of left/right symmetry (occurs in spleen) [MGI:MGI:48750]
- Dnah11 acts causally upstream of or within epithelial cilium movement involved in determination of left/right asymmetry [PMID 10549278]
- Dnah11 acts causally upstream of or within determination of left/right symmetry (occurs in superior vena cava) [MGI:MGI:48750]
Other statements:
- Dnah11 (located in 9+0 motile cilium (part of node)) [PMID 26909801]
- Dnah11 (located in 9+2 motile cilium (part of respiratory tract epithelial cell)) [PMID 26909801]
- Dnah11 (located in axoneme (part of 9+0 motile cilium; part of node)) [PMID 33347437]
- Dnah11 (located in axoneme (part of 9+2 motile cilium; part of respiratory tract epithelial cell)) [PMID 26909801]
- Dnah11 (located in cilium) [PMID 31887266]
- Dnah11 (located in motile cilium) [PMID 10556073]
- Dnah11 (located in proximal portion of axoneme (part of 9+0 motile cilium; part of node)) [PMID 26909801]
- Dnah11 (located in proximal portion of axoneme (part of multiciliated epithelial cell; part of trachea epithelium; part of 9+2 motile cilium)) [PMID 33347437]